Relations of Homo sapiens MIR3907 in Comparative Toxicogenomics Database, through Pathway Commons

MIR3907 is affected by atrazine [PMID 27046698]; hydrogen peroxide [PMID 26339600]; valproic acid [PMID 29154799].